Relations of Homo sapiens RAB8A in Comparative Toxicogenomics Database, through Pathway Commons
This database curates links between chemicals and genes. Its gene-to-gene pairs are inferred by rule, often only because both genes are linked to the same chemical, so the cited papers may not show a direct effect.

RAB8A has its expression controlled by FGF2 [PMID 37664457].
RAB8A is affected by 4,4'-sulfonyldiphenol [PMID 34186270]; 5-fluorouracil [PMID 16709241]; Aflatoxin B2 alpha [PMID 30157460]; Enterolactone [PMID 19167446]; FR900359 [PMID 37730182]; Selenium [PMID 19244175]; Vitamin E [PMID 19244175]; aflatoxin B1 [PMID 27153756, 30157460]; all-trans-retinoic acid [PMID 16054129, 33167477]; benzo[a]pyrene [PMID 30157460]; benzo[e]pyrene [PMID 30157460]; bisphenol A [PMID 28739533, 29275510, 31675489, 33221593, 33243503, 34186270]; caffeine [PMID 35688186]; coumestrol [PMID 19167446]; curcumin [PMID 21594647]; cyclosporin A [PMID 20106945]; dicrotophos [PMID 28302478]; doxorubicin [PMID 29803840]; fonofos [PMID 22847954]; gemcitabine [PMID 17039268]; isobutanol [PMID 29432896]; ivermectin [PMID 32959892]; lead(0) [PMID 28903495]; methapyrilene [PMID 30157460]; paracetamol [PMID 29067470, 33387578].
RAB8A is affected by parathion [PMID 22847954]; piroxicam [PMID 21858171]; sunitinib [PMID 31533062]; temozolomide [PMID 31758290]; terbufos [PMID 22847954]; tert-butyl hydroperoxide [PMID 15336504]; valproic acid [PMID 23179753].